Organism: Escherichia coli K-12
EC: 2.7.7.38

Function
Involved in lipopolysaccharide biosynthetic process. Activates KDO (a required 8-carbon sugar) for incorporation into bacterial lipopolysaccharide in Gram-negative bacteria.

Reactions catalysed
3-deoxy-D-manno-octulosonate + Cytidine triphosphate => Pyrophosphate + CMP-3-deoxy-α-D-manno-octulosonate

Enzyme or complex: 3-deoxy-D-manno-octulosonate cytidylyltransferase 	 (3-deoxy-manno-octulosonate cytidylyltransferase, kdsB, UniProt P04951)